Candidate Homo sapiens genes, from OCR of the figure and alias matching: MT-CO1, MT-CO2, LOX
Candidate Mus musculus genes, from OCR of the figure and alias matching: mt-Co1, mt-Co2, Lox

Caption: The Arachidonic Acid (AA) Pathway is a central regulator of the inflammatory response. Vasodilator EETs and vasoconstrictor HETEs are formed. EETs upregulate HO-1 and vice versa. 20-HETE is derived from two different pathways.
Paper: Heme-oxygenase and lipid mediators in obesity and associated cardiometabolic diseases: Therapeutic implications. John A. McClung, et al. Pharmacol Ther. ;231:107975-107975. PMC8958338, F10
Pathway figure: Heme-oxygenase and lipid mediators in obesity and associated cardiometabolic diseases: Therapeutic implications
